SUMO2 (Homo sapiens): relations recorded in Comparative Toxicogenomics Database
Gene-to-gene relations here were derived automatically, often by joining two papers through a shared chemical. They need not mean that one gene acts on the other.

SUMO2 changes the state of PML [PMID 26060329]; SUMO1 [PMID 26060329].
SUMO2 has its expression controlled by INS [PMID 28628672].
SUMO2 has its state changed by ABCC1 [PMID 12018890, 20943951, 23052202, 26060329]; AQP7 [PMID 11972053, 32406909]; AQP9 [PMID 11972053, 15336539, 16968895, 19100828, 19341753, 20943951 and 4 more]; AS3MT [PMID 28537708, 32406909]; CSF3 [PMID 20943951, 22940758, 26060329]; CTSL [PMID 23968587, 32406909]; GSTO1 [PMID 16930657, 32406909]; PNP [PMID 12928150, 19248796, 32406909]; SENP1 [PMID 11896061, 12192048, 14563852, 15487983, 16253240, 16608850 and 4 more]; SLC2A1 [PMID 17064664, 20943951, 26060329]; SLCO1B1 [PMID 16479312, 32406909].
SUMO2 is affected by 3-isobutyl-1-methyl-7H-xanthine [PMID 28628672]; 4,4'-sulfonyldiphenol [PMID 34186270]; Arsenic Trioxide [PMID 20458559, 20943951, 26060329, 28318385]; Bisphenol B [PMID 34186270]; CGP 52608 [PMID 28238834]; Copper [PMID 24690739]; N-ethylmaleimide [PMID 26060329]; Selenium [PMID 19244175]; Vitamin E [PMID 19244175]; arsenite(3-) [PMID 32406909]; benzatropine [PMID 34122009]; benzo[a]pyrene diol epoxide I [PMID 20416286]; bis(2-chloroethyl) sulfide [PMID 12884408]; bisphenol A [PMID 21786754, 25181051, 29275510, 30426790, 30903817, 34186270]; bisphenol F [PMID 28628672]; chloropicrin [PMID 28476498]; dexamethasone [PMID 28628672]; disulfiram [PMID 24690739]; hinokiflavone [PMID 28884683]; hydrogen peroxide [PMID 21179406]; indometacin [PMID 28628672]; ivermectin [PMID 32959892]; perfluorooctanoic acid [PMID 30426790]; valproic acid [PMID 19101580, 23179753].
SUMO2 is in a complex with G3BP1; PML; RNF4; RORA; SENP1; SENP6.